IP6K1, inositol hexakisphosphate kinase 1 (Homo sapiens)

Lipid-related gene in the LIPID MAPS Proteome Database (LMP000597). Gene ID 9807. UniProt Q92551.

Synonyms: IHPK1; PiUS
Alternate names: inositol hexakisphosphate kinase 1; insP6 kinase 1; Pi uptake stimulator; inositol hexaphosphate kinase 1; ATP:1D-myo-inositol-hexakisphosphate phosphotransferase
Map Location: 3p21.31
EC Number: 2.7.4.21
Summary: This gene encodes a member of the inositol phosphokinase family. The encoded protein may be responsible for the conversion of inositol hexakisphosphate (InsP6) to diphosphoinositol pentakisphosphate (InsP7/PP-InsP5). It may also convert 1,3,4,5,6-pentakisphosphate (InsP5) to PP-InsP4. Alternatively spliced transcript variants have been described. [provided by RefSeq, Jun 2011]
Catalytic Activity: ATP + 1D-myo-inositol 1-diphosphate 2,3,4,5,6- pentakisphosphate = ADP + 1D-myo-inositol 1,5-bis(diphosphate) 2,3,4,6-tetrakisphosphate.
Catalytic Activity: ATP + 1D-myo-inositol hexakisphosphate = ADP + 1D-myo-inositol 5-diphosphate 1,2,3,4,6-pentakisphosphate.
Function: Converts inositol hexakisphosphate (InsP6) to diphosphoinositol pentakisphosphate (InsP7/PP-InsP5). Converts 1,3,4,5,6-pentakisphosphate (InsP5) to PP-InsP4.
Similarity: Belongs to the inositol phosphokinase (IPK) family.
Subcellular Location: Cytoplasm . Nucleus .
BioCyc pathways: inositol pyrophosphates biosynthesis
Reactome pathways: Inositol phosphate metabolism; Synthesis of IPs in the nucleus; Synthesis of pyrophosphates in the cytosol
GO function: ATP binding (IEA); inositol-1,4,5-trisphosphate 3-kinase activity (IEA); inositol hexakisphosphate 1-kinase activity (IEA); inositol hexakisphosphate 3-kinase activity (IEA); inositol hexakisphosphate 5-kinase activity (IEA)
GO process: inositol phosphate metabolic process (TAS); phosphatidylinositol phosphorylation (IDA); small molecule metabolic process (TAS)
GO component: cytosol (TAS); nucleolus (IDA); nucleoplasm (TAS); nucleus (IDA)
Domains: Inositol polyphosphate kinase